Reaction: 2 S-adenosyl-L-homocysteine + cyclopropane phosphatidylethanolamine dihexadec-9,10-cyclo-anoyl = 2 S-adenosyl-L-methionine + phosphatidylethanolamine dihexadec-9enoyl
Not balanced or not checked.

The same reaction in each source database:
- ModelSEED: 2 S-Adenosyl-L-methionine + phosphatidylethanolamine dihexadec-9enoyl = 2 S-Adenosyl-homocysteine + 3 H+ + cyclopropane phosphatidylethanolamine dihexadec-9,10-cyclo-anoyl

Names: cyclopropane fatty acid synthase (Phosphatidylethanolamine, n-C16:0); CFAS160E; cyclopropane-fatty-acyl-phospholipid synthase
EC numbers: 2.1.1.79 (cyclopropane-fatty-acyl-phospholipid synthase)
Source identifiers: ModelSEED rxn08206
MetaNetX MNXR135741
